Organism: Mycobacterium tuberculosis (strain ATCC 25618 / H37Rv)

Sub-pathway: carbamoyl phosphate from L-arginine
Step 1 of 2: Arginine deiminase, gene arcA (Rv1001), UniProt P9WQ05, EC 3.5.3.6
  L-arginine + H2O = L-citrulline + NH4(+) [RHEA:19597]
  Location: Cytoplasm

Pathway: L-arginine degradation via ADI pathway (amino-acid degradation) in Mycobacterium tuberculosis (strain ATCC 25618 / H37Rv).
